MNXR204434: reaction in the MetaNetX namespace

Reaction: 3 N-acetyl-D-glucosamine (MNXM1105935) = chitin (MNXM1560576) + 2 H2O (WATER)
Mass and charge balanced.
Compounds:
- N-acetyl-D-glucosamine (MNXM1105935; chebi:506227), C8H15NO6, charge 0, SMILES CC(=O)N[C@H]1C(O)O[C@H](CO)[C@@H](O)[C@@H]1O
- chitin (MNXM1560576; vmhM:chtn), C24H41N3O16, charge 0, SMILES CC(O)=NC1C(O)OC(CO)C(OC2OC(CO)C(OC3OC(CO)C(O)C(O)C3N=C(C)O)C(O)C2N=C(C)O)C1O
- H2O (WATER; mnx:WATER), H2O, charge 0, SMILES [H]O[H]

The same reaction in each source database:
- VMH CHTNASE: 2 Water + chitin => 3 N-acetyl-D-glucosamine
- VMH CHTNASEe: 2 Water + chitin => 3 N-acetyl-D-glucosamine
